M-VAC protocol
Homo sapiens, Comparative Toxicogenomics Database, MeSH C044361

Interactions in context:
- AMPD2 protein results in decreased susceptibility to M-VAC protocol (PMID 15814643)
- ANAPC7 protein results in decreased susceptibility to M-VAC protocol (PMID 15814643)
- C18ORF54 protein results in increased susceptibility to M-VAC protocol (PMID 15814643)
- CACYBP protein results in increased susceptibility to M-VAC protocol (PMID 15814643)
- CDC37 protein results in decreased susceptibility to M-VAC protocol (PMID 15814643)
- CRNKL1 protein results in increased susceptibility to M-VAC protocol (PMID 15814643)
- CUL9 protein results in decreased susceptibility to M-VAC protocol (PMID 15814643)
- [DBI co-treated with GGH] results in increased susceptibility to M-VAC protocol (PMID 19815704)
- DBI protein results in increased susceptibility to M-VAC protocol (PMID 15814643)
- DBI results in increased susceptibility to M-VAC protocol (PMID 19815704)
- EPS8L1 protein results in decreased susceptibility to M-VAC protocol (PMID 15814643)
- EPSTI1 protein results in decreased susceptibility to M-VAC protocol (PMID 15814643)
- FAM72D protein results in increased susceptibility to M-VAC protocol (PMID 15814643)
- GON7 protein results in increased susceptibility to M-VAC protocol (PMID 15814643)
- HIBADH protein results in increased susceptibility to M-VAC protocol (PMID 15814643)
- HMGCS1 protein results in increased susceptibility to M-VAC protocol (PMID 15814643)
- KLHL3 protein results in decreased susceptibility to M-VAC protocol (PMID 15814643)
- LSM3 protein results in increased susceptibility to M-VAC protocol (PMID 15814643)
- MAFB protein results in increased susceptibility to M-VAC protocol (PMID 15814643)
- MAP2K3 protein results in decreased susceptibility to M-VAC protocol (PMID 15814643)
- MKNK1 protein results in decreased susceptibility to M-VAC protocol (PMID 15814643)
- MOV10 protein results in decreased susceptibility to M-VAC protocol (PMID 15814643)
- NAA30 protein results in increased susceptibility to M-VAC protocol (PMID 15814643)
- NARS2 protein results in increased susceptibility to M-VAC protocol (PMID 15814643)
- NCOR2 protein results in decreased susceptibility to M-VAC protocol (PMID 15814643)
- NUF2 protein results in increased susceptibility to M-VAC protocol (PMID 15814643)
- PDE1B protein results in increased susceptibility to M-VAC protocol (PMID 15814643)
- PHKA2 protein results in decreased susceptibility to M-VAC protocol (PMID 15814643)
- RACGAP1 protein results in increased susceptibility to M-VAC protocol (PMID 15814643)
- RAD1 protein results in increased susceptibility to M-VAC protocol (PMID 15814643)
- RAD51AP1 protein results in increased susceptibility to M-VAC protocol (PMID 15814643)
- RASL11B protein results in increased susceptibility to M-VAC protocol (PMID 15814643)
- RELA protein results in decreased susceptibility to M-VAC protocol (PMID 15814643)
- SKP2 protein results in increased susceptibility to M-VAC protocol (PMID 15814643)
- SLC16A3 protein results in decreased susceptibility to M-VAC protocol (PMID 15814643)
- SRP19 protein results in decreased susceptibility to M-VAC protocol (PMID 15814643)
- ST6GALNAC6 protein results in decreased susceptibility to M-VAC protocol (PMID 15814643)
- TCTA protein results in increased susceptibility to M-VAC protocol (PMID 15814643)
- TFIP11 protein results in decreased susceptibility to M-VAC protocol (PMID 15814643)
- TMEM97 protein results in increased susceptibility to M-VAC protocol (PMID 15814643)
- TOP2A protein results in increased susceptibility to M-VAC protocol (PMID 15814643)
- TPD52L2 protein results in decreased susceptibility to M-VAC protocol (PMID 15814643)
- TRABD protein results in decreased susceptibility to M-VAC protocol (PMID 15814643)
- TRMT1 protein results in decreased susceptibility to M-VAC protocol (PMID 15814643)
- TSC2 protein results in decreased susceptibility to M-VAC protocol (PMID 15814643)
- UBQLN2 protein results in increased susceptibility to M-VAC protocol (PMID 15814643)
- ZBTB48 protein results in decreased susceptibility to M-VAC protocol (PMID 15814643)
